A KEGG ortholog group

Functional classification:
  KEGG Orthology (KO) > Brite Hierarchies > Protein families: genetic information processing > Transcription factors
  Transcription factors > Eukaryotic type > Zinc finger > Cys6 metabolic regulators in fungi

Name of this ortholog: transcriptional activator protein UGA3
KEGG ortholog K09245
Symbol: UGA3

Genes in model organisms:
  Saccharomyces cerevisiae (budding yeast): UGA3
  Schizosaccharomyces pombe (fission yeast): SPOM_SPCC965.10

References:
  Idicula AM et al. Binding and activation by the zinc cluster transcription factors of Saccharomyces cerevisiae. Redefining the UASGABA and its interaction with Uga3p. J Biol Chem 277:45977-83 (2002) PMID:12235130
